HMOX2
Type: protein
Organism: Homo sapiens
Identifier: P30519
Protein name: Heme oxygenase 2

Curated causal relations that act on it:
1. CSNK2A1 (Casein kinase II subunit alpha) up-regulates the activity of HMOX2 by phosphorylation at Ser79 (TALYFTYsALEEEME).
  Evidence (PMID 14527438; Rattus norvegicus, hippocampal cell line): Carbon monoxide neurotransmission activated by CK2 phosphorylation of heme oxygenase-2.   CK2 activation is abolished by the S79A mutation but preserved in S179A and T248A mutations, indicating that S79 is the target of CK2-dependent activation of HO2